EC 3.5.1.5: urease (BRENDA) (part 7 of 10)
Reaction: Urea + H2O = CO2 + 2 NH3
pH optimum in Klebsiella aerogenes: 5 (mutant D221A) [Pearson 2000]; 6 (mutant enzymes H320A, H320N and H320A) [Pearson 2000]; 8 (wild-type enzyme) [Pearson 2000]; 5.2 (mutant enzymes C319S and C319D) [Martin 1992]; 6.7 (mutant C319A) [Martin 1992]; 7.8 (wild-type enzyme) [Martin 1992]; 6.8 (mutant enzyme alphaH320A) [Park 1993]; 7.6 (wild-type enzyme) [Park 1993]; 7 (assay at) [Krajewska 2009]; 7.5 [Krajewska 2009]; 7.75 [Krajewska 2009]
pH range in Klebsiella aerogenes: 7-9 (about 65% of maximal activity at pH 7.0 and 9.0) [Pearson 2000]
Temperature optimum in Klebsiella aerogenes: 37 °C (assay at) [Krajewska 2009]
Thermal stability in Klebsiella aerogenes: Ni substantially increase stability of the intact metalloprotein, Tm = 79°C compared with apoenzyme Tm = 62°C [Lee 1990]; 50 °C (2 h, 30% loss of activity, wild-type enzyme) [Park 1993]; 60 °C (2 h, 55% loss of activity, wild-type enzyme. 2 h, complete inactivation of mutant enzymes betaH39A and alphaH320A) [Park 1993]; 70 °C (1 h, 87% loss of activity, wild-type enzyme, 58% loss of activity of mutant enzyme alphaG312A, complete inactivation of mutant enzymes gammaH96A, betaH39A, betaH41A, alphaH219A, alphaH320A and alphaH321A) [Park 1993]
Crystal structure in Klebsiella aerogenes: urease is inactive in the crystalline form, possibly due to conformational restrictions associated with a lid covering the active site [Moncrief 1995]; wild-type and mutant enzyme [Pearson 2000]; crystal structure determined at 2.2 A [Krajewska 2009]
Cloning in Klebsiella aerogenes: expression in Escherichia coli BL21(DE3) [Macomber 2015]
Purification in Klebsiella aerogenes: wild-type and mutant enzymes C319A, C319S, C319D and C319Y [Martin 1992]; apoenzyme [Lee 1990]
Names used in Klebsiella aerogenes: urease [Quiroz-Valenzuela 2008, Krajewska 2009]

Protein in Glycine max: studied in [Davis 1984, Polacco 1979, Tarun 2004, Follmer 2008, Tarun 2009, Kumar 2010, Kumar 2009]; Q7XAC5 [Becker-Ritt 2007]; LOC547716 (I1K3K3), EU4 (Q949H4) (LOC547716 (I1K3K3): embryo-specific urease; EU4 (Q949H4): ubiquitous urease) [Wiebke-Strohm 2016]
Natural substrates and products in Glycine max: the urease impairs growth of selected phytopathogenic fungi at sub-micromolar concentrations. This antifungal property of ureases is not affected by treatment of the proteins with an irreversible inhibitor of the ureolytic activity. Ureases probably contribute to the plant arsenal of defense compounds against predators and phytopathogens [Becker-Ritt 2007]
Substrates and products in Glycine max: urea + H2O -> CO2 + NH3 [Davis 1984, Polacco 1979, Tarun 2009, Kumar 2009]
Metals and ions in Glycine max: Ni2+ (soybean urease is inactive when soybean cell cultures are grown in the absence of nickel) [Follmer 2008]
Inhibitors (-) in Glycine max: Acetohydroxamate (10 mM, 88% inhibition) [Davis 1984]; hydroxylamine (50 mM 23% inhibition) [Davis 1984]; Hydroxyurea (10 mM, 71% inhibition) [Davis 1984]; L-aspartyl-4-hydroxamate (50 m, 19% inhibition) [Davis 1984]; L-Gly hydroxamate (1 mM, 97% inhibition) [Davis 1984]; Selenourea (50 mM, 80% inhibition) [Davis 1984]; Semicarbazide (50 mM, 48% inhibition) [Davis 1984]; Thiourea (50 mM, 26% inhibition) [Davis 1984]; 2-[(1E)-N-(allyloxy)butanimidoyl]-5,5-dimethylcyclohexane-1,3-dione (chelator of the nickel atom in enzyme metallocenter) [Tarun 2004]; 2-[(1E)-N-ethoxybutanimidoyl]-5,5-dimethylcyclohexane-1,3-dione (chelator of the nickel atom in enzyme metallocenter) [Tarun 2004]; methyl (7E)-7-[4,4-dimethyl-3-(3-methylisoxazol-5-yl)-2,6-dioxocyclohexyl]-7-(ethoxyimino)heptanoate (chelator of the nickel atom in enzyme metallocenter) [Tarun 2004]; methyl 5-[(1E)-N-(allyloxy)butanimidoyl]-2,2-dimethyl-4,6-dioxocyclohexanecarboxylate (chelator of the nickel atom in enzyme metallocenter) [Tarun 2004]; methyl 5-[(1E)-N-ethoxybutanimidoyl]-2,2-dimethyl-4,6-dioxocyclohexanecarboxylate (chelator of the nickel atom in enzyme metallocenter) [Tarun 2004]; methyl 5-[(1E)-N-ethoxyethanimidoyl]-2,2-dimethyl-4,6-dioxocyclohexanecarboxylate (chelator of the nickel atom in enzyme metallocenter) [Tarun 2004]; 1-benzyl-2-ethyl-6,6-dimethyl-1,5,6,7-tetrahydro-4H-benzimidazol-4-one (reversible and competitive inhibitor) [Tarun 2009]; 1-benzyl-2-ethyl-6-(2,4,6-trimethylphenyl)-1,5,6,7-tetrahydro-4H-benzimidazol-4-one (reversible and competitive inhibitor) [Tarun 2009]; 1-ethoxy-2-ethyl-6,6-dimethyl-1,5,6,7-tetrahydro-4H-benzimidazol-4-one (reversible and competitive inhibitor) [Tarun 2009]; 1-ethoxy-2-ethyl-6-(2,4,6-trimethylphenyl)-1,5,6,7-tetrahydro-4H-benzimidazol-4-one (reversible and competitive inhibitor) [Tarun 2009]; 2-ethyl-1-(2-phenylethyl)-6-(2,4,6-trimethylphenyl)-1,5,6,7-tetrahydro-4H-benzimidazol-4-one (reversible and competitive inhibitor) [Tarun 2009]; 2-ethyl-1-(4-methoxycyclohexyl)-6,6-dimethyl-1,5,6,7-tetrahydro-4H-benzimidazol-4-one (reversible and competitive inhibitor) [Tarun 2009]; 2-ethyl-1-(4-methoxyphenyl)-6-(2,4,6-trimethylphenyl)-1,5,6,7-tetrahydro-4H-benzimidazol-4-one (reversible and competitive inhibitor) [Tarun 2009]; 2-ethyl-6-[2-(ethylsulfanyl)propyl]-1-(4-methoxyphenyl)-1,5,6,7-tetrahydro-4H-benzimidazol-4-one (reversible and competitive inhibitor) [Tarun 2009]; 4-bromophenylboronic acid (competitive inhibition) [Kumar 2010]
Inhibitors (-) in Glycine max: Ag+ (time-dependent inhibition studies exhibit biphasic kinetics with heavy metal ions) [Kumar 2010]; Boric acid (competitive inhibition) [Kumar 2010]; butylboronic acid (competitive inhibition) [Kumar 2010]; Cu2+ (time-dependent inhibition studies exhibit biphasic kinetics with heavy metal ions) [Kumar 2010]; Hg2+ (time-dependent inhibition studies exhibit biphasic kinetics with heavy metal ions) [Kumar 2010]; NaF [Kumar 2010]; phenylboronic acid (competitive inhibition) [Kumar 2010]
Ki in Glycine max: 0.0027 mM for methyl 5-[(1E)-N-ethoxybutanimidoyl]-2,2-dimethyl-4,6-dioxocyclohexanecarboxylate (pH 4.95, 36°C) [Tarun 2004]; 0.0041 mM for methyl 5-[(1E)-N-ethoxyethanimidoyl]-2,2-dimethyl-4,6-dioxocyclohexanecarboxylate [Tarun 2004]; 0.0049 mM for methyl 5-[(1E)-N-(allyloxy)butanimidoyl]-2,2-dimethyl-4,6-dioxocyclohexanecarboxylate [Tarun 2004]; 0.0054 mM for methyl (7E)-7-[4,4-dimethyl-3-(3-methylisoxazol-5-yl)-2,6-dioxocyclohexyl]-7-(ethoxyimino)heptanoate [Tarun 2004]; 0.0059 mM for 2-[(1E)-N-(allyloxy)butanimidoyl]-5,5-dimethylcyclohexane-1,3-dione [Tarun 2004]; 0.0086 mM for 2-[(1E)-N-ethoxybutanimidoyl]-5,5-dimethylcyclohexane-1,3-dione [Tarun 2004]; 0.0293 mM for 2-ethyl-1-(4-methoxycyclohexyl)-6,6-dimethyl-1,5,6,7-tetrahydro-4H-benzimidazol-4-one (pH 3.85, 36°C) [Tarun 2009]; 0.0495 mM for 2-ethyl-1-(4-methoxyphenyl)-6-(2,4,6-trimethylphenyl)-1,5,6,7-tetrahydro-4H-benzimidazol-4-one (pH 3.85, 36°C) [Tarun 2009]; 0.0817 mM for 2-ethyl-6-[2-(ethylsulfanyl)propyl]-1-(4-methoxyphenyl)-1,5,6,7-tetrahydro-4H-benzimidazol-4-one (pH 3.85, 36°C) [Tarun 2009]; 0.106 mM for 1-benzyl-2-ethyl-6-(2,4,6-trimethylphenyl)-1,5,6,7-tetrahydro-4H-benzimidazol-4-one (pH 3.85, 36°C) [Tarun 2009]; 0.169 mM for 2-ethyl-1-(2-phenylethyl)-6-(2,4,6-trimethylphenyl)-1,5,6,7-tetrahydro-4H-benzimidazol-4-one (pH 3.85, 36°C) [Tarun 2009]; 0.358 mM for 1-benzyl-2-ethyl-6,6-dimethyl-1,5,6,7-tetrahydro-4H-benzimidazol-4-one (pH 3.85, 36°C) [Tarun 2009]; 0.446 mM for 1-ethoxy-2-ethyl-6,6-dimethyl-1,5,6,7-tetrahydro-4H-benzimidazol-4-one (pH 3.85, 36°C) [Tarun 2009]; 0.566 mM for 1-ethoxy-2-ethyl-6-(2,4,6-trimethylphenyl)-1,5,6,7-tetrahydro-4H-benzimidazol-4-one (pH 3.85, 36°C) [Tarun 2009]; 0.754 mM for 1-benzyl-2-ethyl-6-(2,4,6-trimethylphenyl)-1,5,6,7-tetrahydro-4H-benzimidazol-4-one (pH 3.85, 36°C) [Tarun 2009]; 0.2 mM for Boric acid (pH 7.0, 37°C) [Kumar 2010]; 0.22 mM for 4-bromophenylboronic acid (pH 7.0, 37°C) [Kumar 2010]; 1.3 mM for NaF (pH 7.0, 37°C) [Kumar 2010]; 1.5 mM for butylboronic acid (pH 7.0, 37°C) [Kumar 2010]; 2 mM for phenylboronic acid (pH 7.0, 37°C) [Kumar 2010]
IC50 in Glycine max: 0.000000023 mM for Ag+ (pH 7.0, 37°C) [Kumar 2010]; 0.000071 mM for Hg2+ (pH 7.0, 37°C) [Kumar 2010]; 0.0033 mM for Cu2+ (pH 7.0, 37°C) [Kumar 2010]
KM in Glycine max: 0.5 mM for Urea (pH 5.5) [Davis 1984]; 0.9 mM for Urea (pH 8.8) [Davis 1984]; 2.7 mM for Urea (soluble urease, Vmax: 285 micromol/min/mg) [Kumar 2009]; 3.92 mM for Urea (chitosan-immobilized urease, Vmax: 265 micromol/min/mg) [Kumar 2009]; 5.88 mM for Urea (alginate-immobilized urease, Vmax: 282 micromol/min/mg) [Kumar 2009]
Specific activity in Glycine max: 664 µmol/min/mg [Polacco 1979]
Source tissue in Glycine max: leaf [Davis 1984, Wiebke-Strohm 2016]; seed [Polacco 1979]; tissue culture [Polacco 1979]; seed (soybean contains an ubiquitous urease (encoded by Eu4) that is synthesized in all tissues, as well as an embryo-specific urease (encoded by the gene Eu1) that is confined to the developing embryo and is retained in mature seeds where its activity is roughly 1000fold higher than that of ubiquitous urease) [Follmer 2008]; embryo [Becker-Ritt 2007, Wiebke-Strohm 2016]; flower [Wiebke-Strohm 2016]; pod [Wiebke-Strohm 2016]; seed (Eu4 expression is more prominent in seeds one day after dormancy break whereas Eu1 predominates in developing seeds) [Wiebke-Strohm 2016]
Subunits in Glycine max: x * 93500, SDS-PAGE [Polacco 1979]
Molecular weight in Glycine max: 93500 Da (x * 93500, SDS-PAGE) [Polacco 1979]; 280000 Da (urease 1, non-denaturing PAGE) [Polacco 1979]; 480000 Da (urease 2, non-denaturing PAGE) [Polacco 1979]
pH optimum in Glycine max: 5.5 (and a second higher optimum at pH 9.0) [Davis 1984]; 9 (and a second lower optimum at pH 5.5) [Davis 1984]; 3.85 (assay at) [Tarun 2009]; 7 (assay at) [Kumar 2010]; 6.2 (alginate-immobilized urease) [Kumar 2009]; 7 (soluble urease) [Kumar 2009]; 7.9 (chitosan-immobilized urease) [Kumar 2009]
Temperature optimum in Glycine max: 36 °C (assay at) [Tarun 2009]; 37 °C (assay at) [Kumar 2010]; 65 °C (soluble urease) [Kumar 2009]; 75 °C (chitosan-immobilized urease) [Kumar 2009]; 80 °C (alginate-immobilized urease) [Kumar 2009]
Thermal stability in Glycine max: 4 °C (immobilized urease shows improved stability when stored at 4°C and t1/2 of urease is found to be 19 days, 80 days and 121 days, respectively for soluble, alginate and chitosan ureases) [Kumar 2009]; 75 °C (immobilized urease shows improved stability at 75°C. Soluble urease t1/2: 12 min, chitosan-immobilized urease t1/2: 58 min, alginate-immobilized urease t1/2: 43 min) [Kumar 2009]
Application in Glycine max: biotechnology (soybean (Glycine max) urease is immobilized on alginate and chitosan beads and shows improved stability. This could have a potential role in haemodialysis machines) [Kumar 2009]
Names used in Glycine max: embryo-specific soybean urease [Becker-Ritt 2007]; urease [Tarun 2009, Kumar 2010, Kumar 2009]; Eu1 [Wiebke-Strohm 2016]; Eu4 [Wiebke-Strohm 2016]

Protein in Proteus mirabilis: studied in [Dixon 1976, Sriwanthana 1993, Amtul 2004, Amtul 2006, Amtul 2007, Krajewska 2009]; 20 clinical isolates [Ranjbar-Omid 2015]
Natural substrates and products in Proteus mirabilis: urea + H2O -> ? (urease is a critical virulence factor in urinary tract infection) [Sriwanthana 1993]; urea + H2O -> CO2 + 2 NH3 [Ranjbar-Omid 2015]
Substrates and products in Proteus mirabilis: urea + H2O -> CO2 + NH3 [Dixon 1976, Sriwanthana 1993, Krajewska 2009]
Metals and ions in Proteus mirabilis: Nickel (nickel metalloenzyme) [Dixon 1976, Sriwanthana 1993]; Nickel (His320 of subunit C is essential for urea hydrolysis and Ni2+ binding within the native enzyme) [Sriwanthana 1993]
Inhibitors (-) in Proteus mirabilis: 2,2'-bi-1,3,4-oxadiazole-5,5'(4H,4'H)-dithione (pH 8.2, IC50: below 0.125 mM) [Amtul 2004]; 2,2'-bi-1,3,4-thiadiazole-5,5'(4H,4'H)-dithione (pH 8.2, IC50: 0.5 mM) [Amtul 2004]; 4-amino-5-(4-hydroxyphenyl)-2,4-dihydro-3H-1,2,4-triazole-3-thione (pH 8.2, IC50: below 0.125 mM) [Amtul 2004]; 5-(1-naphthyl)-1,3,4-oxadiazole-2(3H)-thione (pH 8.2, IC50: below 0.125 mM) [Amtul 2004]; 5-(3-hydroxyphenyl)-1,3,4-oxadiazole-2(3H)-thione (pH 8.2, IC50: below 0.125 mM) [Amtul 2004]; 5-(4-hydroxyphenyl)-1,3,4-oxadiazole-2(3H)-thione (pH 8.2, IC50: 0.5 mM) [Amtul 2004]; 5-benzhydryl-1,3,4-oxadiazole-2(3H)-thione (pH 8.2, IC50: 0.25 mM) [Amtul 2004]; 5-benzhydryl-1,3,4-thiadiazole-2(3H)-thione (pH 8.2, IC50: below 0.125 mM) [Amtul 2004]; 5-benzyl-1,3,4-oxadiazole-2(3H)-thione (pH 8.2, IC50: below 0.125 mM) [Amtul 2004]; 5-cyclohexyl-1,3,4-oxadiazole-2(3H)-thione (pH 8.2, IC50: 0.125 mM) [Amtul 2004]; 5-phenyl-1,3,4-oxadiazole-2(3H)-thione (pH 8.2, IC50: below 0.125 mM) [Amtul 2004]; 5-phenyl-1,3,4-thiadiazole-2(3H)-thione (pH 8.2, IC50: 0.25 mM) [Amtul 2004]; 5-pyridin-4-yl-1,3,4-oxadiazole-2(3H)-thione (pH 8.2, IC50: below 0.125 mM) [Amtul 2004]; 5-pyridin-4-yl-1,3,4-thiadiazole-2(3H)-thione (pH 8.2, IC50: below 0.125 mM) [Amtul 2004]; 5-[(5-thioxo-4,5-dihydro-1,3,4-oxadiazol-2-yl)methyl]-1,3,4-oxadiazole-2(3H)-thione (pH 8.2, IC50: 0.5 mM) [Amtul 2004]; 5-[(5-thioxo-4,5-dihydro-1,3,4-thiadiazol-2-yl)methyl]-1,3,4-thiadiazole-2(3H)-thione (pH 8.2, IC50: 0.5 mM) [Amtul 2004]; 5-[3-(5-thioxo-4,5-dihydro-1,3,4-oxadiazol-2-yl)propyl]-1,3,4-oxadiazole-2(3H)-thione (pH 8.2, IC50: below 0.125 mM) [Amtul 2004]; 5-[4-(benzyloxy)phenyl]-1,3,4-oxadiazole-2(3H)-thione (pH 8.2, IC50: 0.5 mM) [Amtul 2004]; (2S)-2-(dimethylamino)-3-(ethylthio)propan-1-ol (noncompetitive, 50% inhibition at 0.040 mM) [Amtul 2006]; (2S)-2-(dimethylamino)-3-ethoxypropane-1-thiol (noncompetitive, 50% inhibition at 0.031 mM) [Amtul 2006]; (2S)-2-(dimethylamino)-3-mercaptopropan-1-ol (noncompetitive, 50% inhibition at 0.022 mM) [Amtul 2006]; (2S)-2-(dimethylamino)-3-methoxypropane-1-thiol (noncompetitive, 50% inhibition at 0.035 mM) [Amtul 2006]; N-dimethyl-L-cysteine (noncompetitive, 50% inhibition at 0.05 mM) [Amtul 2006]; N-dimethyl-S-methyl-L-cysteine (noncompetitive, 50% inhibition at 0.05 mM) [Amtul 2006]; S-ethyl-L-cysteine (noncompetitive, 50% inhibition at 0.035 mM) [Amtul 2006]; beta-(o-methoxyphenyl)-gamma,gamma-bis(8-quinolinoxy)germa-gamma-lactone (inhibition occurrs in a noncompetitive and concentration-dependent manner. Highly selective in inhibiting the growth of Proteus mirabilis at moderate concentrations. Potential to be developed as antimicrobial agents against Proteus mirabilis infection) [Amtul 2007]
Inhibitors (-) in Proteus mirabilis: beta-(o-methylphenyl)-gamma,gamma-bis(8-quinolinoxy)germa-gamma-lactone (inhibition occurrs in a noncompetitive and concentration-dependent manner. Highly selective in inhibiting the growth of Proteus mirabilis at moderate concentrations. Potential to be developed as antimicrobial agents against Proteus mirabilis infection) [Amtul 2007]; Allicin (from garlic, inhibits the biofilm formation and urease activity in vitro in both prelysed and intact cells. A higher concentration of allicin is needed to inhibit the established biofilms) [Ranjbar-Omid 2015]
IC50 in Proteus mirabilis: 0.125 mM for 5-cyclohexyl-1,3,4-oxadiazole-2(3H)-thione (pH 8.2, IC50: 0.125 mM) [Amtul 2004]; 0.125 mM for 5-(1-naphthyl)-1,3,4-oxadiazole-2(3H)-thione (pH 8.2, IC50: below 0.125 mM) [Amtul 2004]; 0.125 mM for 5-pyridin-4-yl-1,3,4-oxadiazole-2(3H)-thione (pH 8.2, IC50: below 0.125 mM) [Amtul 2004]; 0.125 mM for 2,2'-bi-1,3,4-oxadiazole-5,5'(4H,4'H)-dithione (pH 8.2, IC50: below 0.125 mM) [Amtul 2004]; 0.125 mM for 5-[3-(5-thioxo-4,5-dihydro-1,3,4-oxadiazol-2-yl)propyl]-1,3,4-oxadiazole-2(3H)-thione (pH 8.2, IC50: below 0.125 mM) [Amtul 2004]; 0.125 mM for 5-pyridin-4-yl-1,3,4-thiadiazole-2(3H)-thione (pH 8.2, IC50: below 0.125 mM) [Amtul 2004]; 0.125 mM for 4-amino-5-(4-hydroxyphenyl)-2,4-dihydro-3H-1,2,4-triazole-3-thione (pH 8.2, IC50: below 0.125 mM) [Amtul 2004]; 0.125 mM for 5-(3-hydroxyphenyl)-1,3,4-oxadiazole-2(3H)-thione (pH 8.2, IC50: below 0.125 mM) [Amtul 2004]; 0.125 mM for 5-benzyl-1,3,4-oxadiazole-2(3H)-thione (pH 8.2, IC50: below 0.125 mM) [Amtul 2004]; 0.125 mM for 5-phenyl-1,3,4-oxadiazole-2(3H)-thione (pH 8.2, IC50: below 0.125 mM) [Amtul 2004]; 0.125 mM for 5-benzhydryl-1,3,4-thiadiazole-2(3H)-thione (pH 8.2, IC50: below 0.125 mM) [Amtul 2004]; 0.25 mM for 5-benzhydryl-1,3,4-oxadiazole-2(3H)-thione (pH 8.2, IC50: 0.25 mM) [Amtul 2004]; 0.25 mM for 5-phenyl-1,3,4-thiadiazole-2(3H)-thione (pH 8.2, IC50: 0.25 mM) [Amtul 2004]; 0.5 mM for 5-[4-(benzyloxy)phenyl]-1,3,4-oxadiazole-2(3H)-thione (pH 8.2, IC50: 0.5 mM) [Amtul 2004]; 0.5 mM for 5-[(5-thioxo-4,5-dihydro-1,3,4-oxadiazol-2-yl)methyl]-1,3,4-oxadiazole-2(3H)-thione (pH 8.2, IC50: 0.5 mM) [Amtul 2004]; 0.5 mM for 5-[(5-thioxo-4,5-dihydro-1,3,4-thiadiazol-2-yl)methyl]-1,3,4-thiadiazole-2(3H)-thione (pH 8.2, IC50: 0.5 mM) [Amtul 2004]; 0.5 mM for 5-(4-hydroxyphenyl)-1,3,4-oxadiazole-2(3H)-thione (pH 8.2, IC50: 0.5 mM) [Amtul 2004]; 0.5 mM for 2,2'-bi-1,3,4-thiadiazole-5,5'(4H,4'H)-dithione (pH 8.2, IC50: 0.5 mM) [Amtul 2004]; 0.031 mM for beta-(o-methoxyphenyl)-gamma,gamma-bis(8-quinolinoxy)germa-gamma-lactone [Amtul 2007]
KM in Proteus mirabilis: 13 mM for Urea (pH 7.5, temperature not specified in the publication) [Krajewska 2009]
Specific activity in Proteus mirabilis: 2000 µmol/min/mg (pH 7.5, temperature not specified in the publication) [Krajewska 2009]
Function in Proteus mirabilis: physiological function (ureolytic bacterium responsible for the formation of urinary stones in human) [Krajewska 2009]
pH optimum in Proteus mirabilis: 7.5 [Krajewska 2009]; 6.2 (assay at) [Ranjbar-Omid 2015]
Temperature optimum in Proteus mirabilis: 37 °C (assay at) [Ranjbar-Omid 2015]
Names used in Proteus mirabilis: PMU [Amtul 2004]; urease [Krajewska 2009]

Protein in Cajanus cajan: pigeonpea [Reddy 2006a]; studied in [Mulagalapalli 2007, Reddy 2006b, Balasubramanian 2008, Krajewska 2009]
Substrates and products in Cajanus cajan: urea + H2O -> CO2 + NH3 [Mulagalapalli 2007, Reddy 2006b, Krajewska 2009]; urea + H2O -> CO2 + 2 NH3 [Balasubramanian 2008]
Inhibitors (-) in Cajanus cajan: 4-bromophenylboronic acid (competitive) [Reddy 2006a]; Boric acid (competitive, maximal inhibition at pH 5.0, minimal inhibition at pH 10.0) [Reddy 2006a]; butylboronic acid (competitive) [Reddy 2006a]; phenylboronic acid (competitive) [Reddy 2006a]
Ki in Cajanus cajan: 0.3 mM for 4-bromophenylboronic acid (pH 7.3, 27°C) [Reddy 2006a]; 0.35 mM for Boric acid (pH 7.3, 27°C) [Reddy 2006a]; 1.8 mM for butylboronic acid (pH 7.3, 27°C) [Reddy 2006a]; 2.5 mM for phenylboronic acid (pH 7.3, 27°C) [Reddy 2006a]
KM in Cajanus cajan: 3.23 mM for Urea (soluble enzyme) [Mulagalapalli 2007]; 5.07 mM for Urea (agar-immobilized enzyme) [Mulagalapalli 2007]; 3.35 mM for Urea (soluble enzyme) [Reddy 2006b]; 3.43 mM for Urea (arylamine glass-immobilized urease) [Reddy 2006b]; 3.55 mM for Urea (alkylamine glass-immobilized urease) [Reddy 2006b]; 3 mM for Urea (pH 7.3, temperature not specified in the publication) [Krajewska 2009]
Specific activity in Cajanus cajan: 3120 µmol/min/mg (pH 7.3, temperature not specified in the publication) [Krajewska 2009]
Source tissue in Cajanus cajan: seed [Reddy 2006a]
Subunits in Cajanus cajan: homohexamer (6 * 90000, SDS-PAGE) [Balasubramanian 2008]
Molecular weight in Cajanus cajan: 90000 Da (6 * 90000, SDS-PAGE) [Balasubramanian 2008]
pH optimum in Cajanus cajan: 7.3 (soluble enzyme) [Mulagalapalli 2007, Reddy 2006b]; 7.5 (agar-immobilized enzyme) [Mulagalapalli 2007]; 6.8 (alkylamine glass-immobilized enzyme) [Reddy 2006b]; 7 (arylamine glass-immobilized enzyme) [Reddy 2006b]; 7.3 [Krajewska 2009]
pH range in Cajanus cajan: 6-8.5 (pH 6.0: about 75% of maximal activity, pH 8.5: about 80% of maximal activity, soluble enzyme) [Mulagalapalli 2007]; 7-8 (pH 7.0: about 65% of maximal activity, pH 8.0: about 70% of maximal activity, agar-immobilized enzyme) [Mulagalapalli 2007]
Temperature optimum in Cajanus cajan: 30 °C (soluble urease) [Mulagalapalli 2007]; 60 °C (agar-immobilized urease) [Mulagalapalli 2007]; 47 °C (soluble enzyme) [Reddy 2006b]; 77 °C (urease coupled to the alkylamine glass or arylamine glass) [Reddy 2006b]
Temperature range in Cajanus cajan: 20-60 °C (20°C: about 90% of maximal activity, 60°C: about 40% of maximal activity, soluble enzyme) [Mulagalapalli 2007]; 40-70 °C (40°C: about 50% of maximal activity, 70°C: about 80% of maximal activity, agar-immobilized enzyme) [Mulagalapalli 2007]
pH stability in Cajanus cajan: 3.5 (22°C, 12 h, soluble enzyme retains 5% of its original activity, alkylamine glass-immobilized enzyme and arylamine glass immobilized urease retain 37% and 38%, respectively) [Reddy 2006b]
Thermal stability in Cajanus cajan: 4 °C (pH 7.3, half-life of soluble enzyme is 21 days, half-life of agar-immobilized enzyme is 53 days) [Mulagalapalli 2007]; 77 °C (15 min, soluble urease has a residual activity of 22%, alkylamine glass-immobilized enzyme and arylamine glass-immobilized urease retain 96% and 98%, respectively. Even after 90 min of incubation immobilized urease retains 50% of activity) [Reddy 2006b]
Stability in Cajanus cajan: agar-immobilized enzyme showes good mechanical stability [Mulagalapalli 2007]; the immobilized enzyme is more stable in wet condition than in semi-dry condition and storing it at 4°C is more favourable over 27°C. There is a tremendous decrease in activity when the immobilized urease is not stored in buffer (i.e. semi-dry condition) and storing it at 4°C improves the longevity. Both the alkyl and arylamine-urease in wet condition stored at 4°C are further reused (30times) and the residual activity are 40% and 20%, respectively [Reddy 2006b]
Storage in Cajanus cajan: 4°C, 70 days, soluble enzyme loses 90% of its activity, alkylamine-immobilized enzyme loses 15% of the initial activity, the arylamine-immobilized enzyme loses 17% of its activity [Reddy 2006b]
Application in Cajanus cajan: analysis (urea is estimated in different blood samples with the help of agar-immobilized urease and the results are consistent with those from clinical pathology laboratory through an autoanalyzer) [Mulagalapalli 2007]
Names used in Cajanus cajan: Urea amidohydrolase [Balasubramanian 2008]; urease [Balasubramanian 2008, Krajewska 2009]

Protein in Proteus vulgaris: CCM 1956 [Vassiliou 2008]
Substrates and products in Proteus vulgaris: urea + H2O -> CO2 + 2 NH3 [Vassiliou 2008]
Inhibitors (-) in Proteus vulgaris: ([[(benzyloxy)carbonyl]amino]methyl)methylphosphinothioic O-acid [Vassiliou 2008]; aminomethyl(P-methyl)phosphinic acid [Vassiliou 2008]; methyl[(methylamino)methyl]phosphinic acid [Vassiliou 2008]; N-(N'-benzyloxycarbonylglycyl)aminomethyl(P-methyl)phosphinothioic acid [Vassiliou 2008]; N-benzyloxycarbonylaminomethyl(P-methyl)phosphinic acid [Vassiliou 2008]; N-glycyl-aminomethyl(P-methyl)phosphinic acid [Vassiliou 2008]; N-[[hydroxy(methyl)phosphoryl]methyl]-L-phenylalaninamide [Vassiliou 2008]; N-[[hydroxy(methyl)phosphoryl]methyl]-L-serinamide [Vassiliou 2008]; N-[[hydroxy(methyl)phosphoryl]methyl]-L-valinamide [Vassiliou 2008]; N2-[(benzyloxy)carbonyl]-N-[[hydroxy(methyl)phosphoryl]methyl]glycinamide [Vassiliou 2008]; O-benzyl-N-[[hydroxy(methyl)phosphoryl]methyl]-L-serinamide [Vassiliou 2008]
Ki in Proteus vulgaris: 0.00045 mM for N-(N'-benzyloxycarbonylglycyl)aminomethyl(P-methyl)phosphinothioic acid [Vassiliou 2008]; 0.014 mM for ([[(benzyloxy)carbonyl]amino]methyl)methylphosphinothioic O-acid [Vassiliou 2008]; 0.027 mM for methyl[(methylamino)methyl]phosphinic acid [Vassiliou 2008]; 0.03 mM for N-glycyl-aminomethyl(P-methyl)phosphinic acid [Vassiliou 2008]; 0.0326 mM for O-benzyl-N-[[hydroxy(methyl)phosphoryl]methyl]-L-serinamide [Vassiliou 2008]; 0.041 mM for N-[[hydroxy(methyl)phosphoryl]methyl]-L-serinamide [Vassiliou 2008]; 0.065 mM for N-benzyloxycarbonylaminomethyl(P-methyl)phosphinic acid [Vassiliou 2008]; 0.176 mM for N-[[hydroxy(methyl)phosphoryl]methyl]-L-phenylalaninamide [Vassiliou 2008]; 0.178 mM for N2-[(benzyloxy)carbonyl]-N-[[hydroxy(methyl)phosphoryl]methyl]glycinamide [Vassiliou 2008]; 0.208 mM for N-[[hydroxy(methyl)phosphoryl]methyl]-L-valinamide [Vassiliou 2008]; 0.425 mM for aminomethyl(P-methyl)phosphinic acid [Vassiliou 2008]
IC50 in Proteus vulgaris: 0.0031 mM for N-(N'-benzyloxycarbonylglycyl)aminomethyl(P-methyl)phosphinothioic acid [Vassiliou 2008]; 0.086 mM for N-glycyl-aminomethyl(P-methyl)phosphinic acid [Vassiliou 2008]; 0.153 mM for methyl[(methylamino)methyl]phosphinic acid [Vassiliou 2008]; 0.158 mM for ([[(benzyloxy)carbonyl]amino]methyl)methylphosphinothioic O-acid [Vassiliou 2008]; 0.183 mM for O-benzyl-N-[[hydroxy(methyl)phosphoryl]methyl]-L-serinamide [Vassiliou 2008]; 0.319 mM for N-benzyloxycarbonylaminomethyl(P-methyl)phosphinic acid [Vassiliou 2008]; 0.342 mM for N-[[hydroxy(methyl)phosphoryl]methyl]-L-serinamide [Vassiliou 2008]; 0.617 mM for N-[[hydroxy(methyl)phosphoryl]methyl]-L-valinamide [Vassiliou 2008]; 0.64 mM for N2-[(benzyloxy)carbonyl]-N-[[hydroxy(methyl)phosphoryl]methyl]glycinamide [Vassiliou 2008]; 0.754 mM for N-[[hydroxy(methyl)phosphoryl]methyl]-L-phenylalaninamide [Vassiliou 2008]; 2.53 mM for aminomethyl(P-methyl)phosphinic acid [Vassiliou 2008]
Names used in Proteus vulgaris: Urea amidohydrolase [Vassiliou 2008]; urease [Vassiliou 2008]

Protein in Corynebacterium ammoniagenes: studied in [Nakano 1984, Krajewska 2009]
Substrates and products in Corynebacterium ammoniagenes: urea + H2O -> CO2 + NH3 [Nakano 1984, Krajewska 2009]
Metals and ions in Corynebacterium ammoniagenes: Nickel (contains 0.8 gatom of nickel per 67000 g of protein) [Nakano 1984]; Nickel (nickel metalloenzyme) [Nakano 1984]; Nickel (contains 1 atom of nickel per subunit) [Nakano 1984]
Inhibitors (-) in Corynebacterium ammoniagenes: Co2+ (1 mM, 39% loss of activity) [Nakano 1984]; Cu2+ (1 mM, complete inactivation) [Nakano 1984]; Fe2+ (1 mM, 42% loss of activity) [Nakano 1984]; Hg2+ (1 mM, complete inactivation) [Nakano 1984]; Hydroxyurea [Nakano 1984]; Ni2+ (1 mM, 26% loss of activity) [Nakano 1984]; PCMB (0.1 mM, complete loss of activity) [Nakano 1984]; Zn2+ (1 mM, 36% loss of activity) [Nakano 1984]
KM in Corynebacterium ammoniagenes: 18-72 mM for Urea (value depends on pH and type of buffer) [Nakano 1984]; 32 mM for Urea (pH 7.0, temperature not specified in the publication) [Krajewska 2009]
Specific activity in Corynebacterium ammoniagenes: 3500 µmol/min/mg [Nakano 1984]; 3570 µmol/min/mg (pH 7.0, temperature not specified in the publication) [Krajewska 2009]
Subunits in Corynebacterium ammoniagenes: x * 67000, SDS-PAGE [Nakano 1984]; trimer (3 * 67000, SDS-PAGE) [Nakano 1984]
Molecular weight in Corynebacterium ammoniagenes: 67000 Da (x * 67000, SDS-PAGE) [Nakano 1984]; 67000 Da (3 * 67000, SDS-PAGE) [Nakano 1984]; 215000 Da (gel filtration) [Nakano 1984]
pH optimum in Corynebacterium ammoniagenes: 7 [Nakano 1984, Krajewska 2009]
Temperature optimum in Corynebacterium ammoniagenes: 60-65 °C [Nakano 1984]
Temperature range in Corynebacterium ammoniagenes: 30-70 °C (30°C: about 40% of maximal activity, 70°C: about 10% of maximal activity) [Nakano 1984]
pH stability in Corynebacterium ammoniagenes: 7-10 (30°C, 5 h, stable) [Nakano 1984]
Thermal stability in Corynebacterium ammoniagenes: 50 °C (pH 7.5, 10 min, stable below) [Nakano 1984]; 60 °C (pH 7.5, 10 min, 50% loss of activity) [Nakano 1984]
Storage in Corynebacterium ammoniagenes: 20°C, 50 mM phosphate buffer, pH 7.5, 50% glycerol, 1 mM EDTA, 5 mM 2-mercaptoethanol, about 30% loss of activity after 2 months [Nakano 1984]
Names used in Corynebacterium ammoniagenes: urease [Krajewska 2009]

References:
[Davis 1984] Davis, H.M.; Shih, L.M. Urease from leaves of Glycine max and Zea mays (1984), Phytochemistry, 23, 2741-2745.
[Nakano 1984] Nakano, H.; Takenishi, S.; Watanabe, Y. Purification and properties of urease from Brevibacterium ammoniagenes (1984), Agric. Biol. Chem., 48, 1495-1502.
[Polacco 1979] Polacco, J.C.; Havir, E.A. Comparisons of soybean urease isolated from seed and tissue culture (1979), J. Biol. Chem., 254, 1707-1715.
[Dixon 1976] Dixon, N.E.; Gazzola, C.; Blakeley, R.L.; Zerner, B. Metal ions in enzymes using ammonia or amides (1976), Science, 191, 1144-1150.
[Moncrief 1995] Moncrief, M.B.C.; Hom, L.G.; Jabri, E.; Karplus, P.A.; Hausinger, R.P. Urease activity in the crystalline state (1995), Protein Sci., 4, 2234-2236.
[Sriwanthana 1993] Sriwanthana, B.; Mobley, H.L.T. Proteus mirabilis urease: histidine 320 of UreC is essential for urea hydrolysis and nickel ion binding within the native enzyme (1993), Infect. Immun., 61, 2570-2577.
[Pearson 2000] Pearson, M.A.; Park, I.S.; Schaller, R.A.; Michel, L.O.; Karplus, P.A.; Hausinger, R.P. Kinetic and structural characterization of urease active site variants (2000), Biochemistry, 39, 8575-8574.
[Martin 1992] Martin, P.R.; Hausinger, R.P. Site-directed mutagenesis of the active site cysteine in Klebsiella aerogenes urease (1992), J. Biochem., 267, 20024-20027.
[Lee 1990] Lee, M.H.; Mulrooney, S.B.; Hausinger, R.P. Purification, characterization, and in vivo reconstitution of Klebsiella aerogenes urease apoenzyme (1990), J. Bacteriol., 172, 4427-4431.
[Park 1993] Park, I.S.; Hausinger, R.P. Site-directed mutagenesis of Klebsiella aerogenes urease: identification of histidine residues that appear to function in nickel ligation, substrate binding and catalysis (1993), Protein Sci., 2, 1034-1041.
[Amtul 2004] Amtul, Z.; Rasheed, M.; Choudhary, M.I.; Rosanna, S.; Khan, K.M.; Atta Ur, R. Kinetics of novel competitive inhibitors of urease enzymes by a focused library of oxadiazoles/thiadiazoles and triazoles (2004), Biochem. Biophys. Res. Commun., 319, 1053-1063.
[Tarun 2004] Tarun, E.I.; Rubinov, D.B.; Metelitza, D.I. Inhibition of soybean urease by triketone oximes (2004), Biochemistry (Moscow), 69, 1344-1352.
[Amtul 2006] Amtul, Z.; Kausar, N.; Follmer, C.; Rozmahel, R.F.; Atta-Ur-Rahman, R.F.; Kazmi, S.A.; Shekhani, M.S.; Eriksen, J.L.; Khan, K.M.; Choudhary, M.I. Cysteine based novel noncompetitive inhibitors of urease(s)- distinctive inhibition susceptibility of microbial and plant ureases (2006), Bioorg. Med. Chem., 14, 6737-6744.
[Reddy 2006a] Reddy, K.R.; Kayastha, A.M. Boric acid and boronic acids inhibition of pigeonpea urease (2006), J. Enzyme Inhib. Med. Chem., 21, 467-470.
[Mulagalapalli 2007] Mulagalapalli, S.; Kumar, S.; Kalathur, R.C.; Kayastha, A.M. Immobilization of urease from pigeonpea (Cajanus cajan) on agar tablets and its application in urea assay (2007), Appl. Biochem. Biotechnol., 142, 291-297.
[Amtul 2007] Amtul, Z.; Follmer, C.; Mahboob, S.; Atta-Ur-Rahman, S.; Mazhar, M.; Khan, K.M.; Siddiqui, R.A.; Muhammad, S.; Kazmi, S.A.; Choudhary, M.I. Germa-gamma-lactones as novel inhibitors of bacterial urease activity (2007), Biochem. Biophys. Res. Commun., 356, 457-463.
[Reddy 2006b] Reddy, K.R.; Kayastha, A.M. Improved stability of urease upon coupling to alkylamine and arylamine glass and its analytical use (2006), J. Mol. Catal. B, 38, 104-112.
[Follmer 2008] Follmer, C. Insights into the role and structure of plant ureases (2008), Phytochemistry, 69, 18-28.
[Becker-Ritt 2007] Becker-Ritt, A.B.; Martinelli, A.H.; Mitidieri, S.; Feder, V.; Wassermann, G.E.; Santi, L.; Vainstein, M.H.; Oliveira, J.T.; Fiuza, L.M.; Pasquali, G.; Carlini, C.R. Antifungal activity of plant and bacterial ureases (2007), Toxicon, 50, 971-983.
[Balasubramanian 2008] Balasubramanian, A.; Ponnuraj, K. Purification, crystallization and preliminary X-ray analysis of urease from pigeon pea (Cajanus cajan) (2008), Acta Crystallogr. Sect. F, 64, 662-664.
[Quiroz-Valenzuela 2008] Quiroz-Valenzuela, S.; Sukuru, S.C.; Hausinger, R.P.; Kuhn, L.A.; Heller, W.T. The structure of urease activation complexes examined by flexibility analysis, mutagenesis, and small-angle X-ray scattering (2008), Arch. Biochem. Biophys., 480, 51-57.
[Vassiliou 2008] Vassiliou, S.; Grabowiecka, A.; Kosikowska, P.; Yiotakis, A.; Kafarski, P.; Berlicki, L. Design, synthesis, and evaluation of novel organophosphorus inhibitors of bacterial ureases (2008), J. Med. Chem., 51, 5736-5744.
[Tarun 2009] Tarun, E.; Zheldakova, T.; Metelitza, D. Substituted 1,5,6,7-tetrahydro-4H-benzimidazol-4-ones as urease inhibitors (2009), Biochemistry (Moscow) Suppl. Ser. B, 3, 71-76.
[Kumar 2010] Kumar, S.; Kayastha, A.M. Inhibition studies of soybean (Glycine max) urease with heavy metals, sodium salts of mineral acids, boric acid, and boronic acids (2010), J. Enzyme Inhib. Med. Chem., 25, 646-652.
[Kumar 2009] Kumar, S.; Dwevedi, A.; Kayastha, A. Immobilization of soybean (Glycine max) urease on alginate and chitosan beads showing improved stability: Analytical applications (2009), J. Mol. Catal. B, 58, 138-145.
[Krajewska 2009] Krajewska, B. Ureases I. Functional, catalytic and kinetic properties: A review (2009), J. Mol. Catal. B, 59, 9-21.
[Ranjbar-Omid 2015] Ranjbar-Omid, M.; Arzanlou, M.; Amani, M.; Al-Hashem, S.K.; Mozafari, N.A.; Doghaheh, H.P. Allicin from garlic inhibits the biofilm formation and urease activity of Proteus mirabilis in vitro (2015), FEMS Microbiol. Lett., 362, fnv049.
[Macomber 2015] Macomber, L.; Minkara, M.S.; Hausinger, R.P.; Merz, K.M. Reduction of urease activity by interaction with the flap covering the active site (2015), J. Chem. Inf. Model., 55, 354-361 .
[Wiebke-Strohm 2016] Wiebke-Strohm, B.; Ligabue-Braun, R.; Rechenmacher, C.; De Oliveira-Busatto, L.A.; Carlini, C.R.; Bodanese-Zanettini, M.H. Structural and transcriptional characterization of a novel member of the soybean urease gene family (2016), Plant Physiol. Biochem., 101, 96-104 .